One subsystem of OptFlux repository model iLC915, a genome-scale metabolic model of Komagataella phaffii GS115: 9 reactions and 15 genes.

reaction | equation | compartment | EC | gene rule | PMID
ferrocytochrome-c:hydrogen-peroxide oxidoreductase | 2 Ferrocytochrome c_C42H44FeN8O8S2R4 + H2O2_H2O2 -> 2 Ferricytochrome c_C42H44FeN8O8S2R4 + 2 H2O_H2O | mitochondria | - | PAS_chr2-2_0127 or PAS_chr2-1_0115 | -
superoxide:superoxide oxidoreductase | H2O2_H2O2 -> Oxygen_O2 + 2 H+_H | cytoplasm | - | PAS_chr4_0786 or PAS_chr1-1_0275 | -
S-(hydroxymethyl)glutathione dehydrogenase | NAD+_C21H28N7O14P2 + S-(Hydroxymethyl)glutathione_C11H19N3O7S -> NADH_C21H29N7O14P2 + S-Formylglutathione_C11H17N3O7S + H+_H | cytoplasm | - | PAS_chr3_1028 | -
S-Formylglutathione hydrolase | H2O_H2O + S-Formylglutathione_C11H17N3O7S <-> Formate_CH2O2 + Glutathione_C10H17N3O6S | cytoplasm | - | PAS_chr3_0867 | -
S-(hydroxymethyl)glutathione synthase | Formaldehyde_CH2O + Glutathione_C10H17N3O6S -> S-(Hydroxymethyl)glutathione_C11H19N3O7S | cytoplasm | - | PAS_chr2-1_0313 | -
hydrogen-peroxide:hydrogen-peroxide oxidoreductase | 2 H2O2_H2O2 -> 2 H2O_H2O | peroxisome | - | PAS_chr2-2_0131 | -
Methanol:oxygen oxidereductase | Oxygen_O2 + Methanol_CH4O -> Formaldehyde_CH2O + H2O2_H2O2 | peroxisome | - | PAS_chr4_0821 or PAS_chr4_0152 | -
superoxide:superoxide oxidoreductase | H2O2_H2O2 -> 2 H+_H + Oxygen_O2 | peroxisome | - | ((PAS_chr2-1_0230 or PAS_chr1-4_0071) or PAS_chr4_0788) or PAS_chr1-1_0275 | -
D-Xylulose-5-phosphate:formaldehyde glycolaldehydetransferase | D-Xylulose 5-phosphate_C5H11O8P + Formaldehyde_CH2O -> D-Glyceraldehyde 3-phosphate_C3H7O6P + Glycerone_C3H6O3 | peroxisome | - | PAS_chr3_0832 or PAS_chr3_0834 | -

Genes: PAS_chr3_1028, PAS_chr2-2_0127, PAS_chr2-1_0115, PAS_chr2-2_0131, PAS_chr4_0821, PAS_chr4_0152, PAS_chr2-1_0313, PAS_chr2-1_0230, PAS_chr1-4_0071, PAS_chr4_0788, PAS_chr1-1_0275, PAS_chr4_0786, PAS_chr3_0867, PAS_chr3_0832, PAS_chr3_0834

Subsystem: Methanol metabolism